MNXR168748: reaction in the MetaNetX namespace

Reaction: 3-oxodecanoyl-CoA + H(+) + NADPH = NADP(+) + (3R)-3-hydroxydecanoyl-CoA
Mass and charge balanced.
Compounds:
- 3-oxodecanoyl-CoA (MNXM1104685; chebi:62548), C31H48N7O18P3S, charge -4, SMILES CCCCCCCC(=O)CC(=O)SCCNC(=O)CCNC(=O)[C@H](O)C(C)(C)COP(=O)([O-])OP(=O)([O-])OC[C@H]1O[C@@H](N2C=NC3=C2N=CN=C3N)[C@H](O)[C@@H]1OP(=O)([O-])[O-]
- H(+) (MNXM1; mnx:PROTON), H, charge 1, SMILES [H+]
- NADPH (MNXM738702; chebi:57783), C21H26N7O17P3, charge -4, SMILES NC(=O)C1=CN([C@@H]2O[C@H](COP(=O)([O-])OP(=O)([O-])OC[C@H]3O[C@@H](N4C=NC5=C4N=CN=C5N)[C@H](OP(=O)([O-])[O-])[C@@H]3O)[C@@H](O)[C@H]2O)C=CC1
- NADP(+) (MNXM5; chebi:58349), C21H25N7O17P3, charge -3, SMILES NC(=O)C1=CC=C[N+]([C@@H]2O[C@H](COP(=O)([O-])OP(=O)([O-])OC[C@H]3O[C@@H](N4C=NC5=C4N=CN=C5N)[C@H](OP(=O)([O-])[O-])[C@@H]3O)[C@@H](O)[C@H]2O)=C1
- (3R)-3-hydroxydecanoyl-CoA (MNXM9497; chebi:74272), C31H50N7O18P3S, charge -4, SMILES CCCCCCC[C@@H](O)CC(=O)SCCNC(=O)CCNC(=O)[C@H](O)C(C)(C)COP(=O)([O-])OP(=O)([O-])OC[C@H]1O[C@@H](N2C=NC3=C2N=CN=C3N)[C@H](O)[C@@H]1OP(=O)([O-])[O-]

The same reaction in each source database:
- Rhea 45840: (3R)-3-hydroxydecanoyl-CoA + NADP(+) = 3-oxodecanoyl-CoA + NADPH + H(+)
